Proposed bicyclic autotrophic HCO3− assimilation pathway of C
Properties of Succinyl-Coenzyme A:d-Citramalate Coenzyme A Transferase and Its Role in the Autotrophic 3-Hydroxypropionate Cycle of Chloroflexus aurantiacus. Silke Friedmann, et al. J Bacteriol. 2006 Sep;188(18):6460-6468. PMC1595468, F1

Proposed bicyclic autotrophic HCO3− assimilation pathway of C. aurantiacus. (Left) In the first cycle, two molecules of bicarbonate are assimilated to form glyoxylate as the primary fixation product. (Right) In the second cycle, glyoxylate and propionyl-CoA are condensed to β-methylmalyl-CoA, which is converted to acetyl-CoA and pyruvate. Propionyl-CoA is regenerated from acetyl-CoA and CO2 with enzymes of the first cycle. 1, Acetyl-CoA carboxylase; 2, malonyl-CoA reductase; 3, propionyl-CoA synthase; 4, propionyl-CoA carboxylase; 5, methylmalonyl-CoA epimerase; 6, methylmalonyl-CoA mutase; 7, citric acid cycle enzymes (succinate dehydrogenase and fumarate hydratase); 8, succinyl-CoA:l-malate CoA transferase; 9, l-malyl-CoA lyase/erythro-β-methylmalyl-CoA lyase; 10, proposed β-methylmalyl-CoA dehydratase; 11, postulated mesaconyl-CoA-transforming enzymes; 12, succinyl-CoA:d-citramalate CoA transferase; 13, d-citramalyl-CoA lyase; 14, pyruvate phosphate dikinase and phosphoenolpyruvate (PEP) carboxylase; 15, enzymes of gluconeogenesis.
